an alpha-L-Fuc-(1->2)-beta-D-Gal-(1->3)-alpha-D-GalNAc-(1->3)-[alpha-L-Fuc-(1->2)]-beta-D-Gal-(1->4)-beta-D-GlcNAc derivative + H2O = a beta-D-Gal-(1->3)-alpha-D-GalNAc-(1->3)-[alpha-L-Fuc-(1->2)]-beta-D-Gal-(1->4)-beta-D-GlcNAc derivative + L-fucose
Rhea reaction RHEA:82795

Left side:
- an alpha-L-Fuc-(1->2)-beta-D-Gal-(1->3)-alpha-D-GalNAc-(1->3)-[alpha-L-Fuc-(1->2)]-beta-D-Gal-(1->4)-beta-D-GlcNAc derivative [α-L-Fuc-(1→2)-β-D-Gal-(1→3)-α-D-GalNAc-(1→3)-[α-L-Fuc-(1→2)]-β-D-Gal-(1→4)-β-D-GlcNAc]: CHEBI:232503; formula C40H67N2O29R, charge 0; SMILES *O[C@@H]1O[C@H](CO)[C@@H](O[C@@H]2O[C@H](CO)[C@H](O)[C@H](O[C@H]3O[C@H](CO)[C@H](O)[C@H](O[C@@H]4O[C@H](CO)[C@H](O)[C@H](O)[C@H]4O[C@@H]4O[C@@H](C)[C@@H](O)[C@@H](O)[C@@H]4O)[C@H]3NC(C)=O)[C@H]2O[C@@H]2O[C@@H](C)[C@@H](O)[C@@H](O)[C@@H]2O)[C@H](O)[C@H]1NC(C)=O
- H2O [water]: CHEBI:15377; formula H2O, charge 0; SMILES O
Right side:
- a beta-D-Gal-(1->3)-alpha-D-GalNAc-(1->3)-[alpha-L-Fuc-(1->2)]-beta-D-Gal-(1->4)-beta-D-GlcNAc derivative [β-D-Gal-(1→3)-α-D-GalNAc-(1→3)-[α-L-Fuc-(1→2)]-β-D-Gal-(1→4)-β-D-GlcNAc]: CHEBI:232504; formula C34H57N2O25R, charge 0; SMILES *O[C@@H]1O[C@H](CO)[C@@H](O[C@@H]2O[C@H](CO)[C@H](O)[C@H](O[C@H]3O[C@H](CO)[C@H](O)[C@H](O[C@@H]4O[C@H](CO)[C@H](O)[C@H](O)[C@H]4O)[C@H]3NC(C)=O)[C@H]2O[C@@H]2O[C@@H](C)[C@@H](O)[C@@H](O)[C@@H]2O)[C@H](O)[C@H]1NC(C)=O
- L-fucose [L-fucopyranose]: CHEBI:2181; formula C6H12O5, charge 0; SMILES C[C@@H]1OC(O)[C@@H](O)[C@H](O)[C@@H]1O
Reaction SMILES (left to right): *O[C@@H]1O[C@H](CO)[C@@H](O[C@@H]2O[C@H](CO)[C@H](O)[C@H](O[C@H]3O[C@H](CO)[C@H](O)[C@H](O[C@@H]4O[C@H](CO)[C@H](O)[C@H](O)[C@H]4O[C@@H]4O[C@@H](C)[C@@H](O)[C@@H](O)[C@@H]4O)[C@H]3NC(C)=O)[C@H]2O[C@@H]2O[C@@H](C)[C@@H](O)[C@@H](O)[C@@H]2O)[C@H](O)[C@H]1NC(C)=O.[H]O[H]>>*O[C@@H]1O[C@H](CO)[C@@H](O[C@@H]2O[C@H](CO)[C@H](O)[C@H](O[C@H]3O[C@H](CO)[C@H](O)[C@H](O[C@@H]4O[C@H](CO)[C@H](O)[C@H](O)[C@H]4O)[C@H]3NC(C)=O)[C@H]2O[C@@H]2O[C@@H](C)[C@@H](O)[C@@H](O)[C@@H]2O)[C@H](O)[C@H]1NC(C)=O.C[C@@H]1OC(O)[C@@H](O)[C@H](O)[C@@H]1O
Status: approved, chemically balanced.

Literature: PMID:38684911
